# PRKG1 (protein kinase cGMP-dependent 1)

Organism: Canis lupus familiaris
Source: PhosphoSitePlus kinase-substrate dataset
Notation: residue and position, then seven residues on each side, with modifiable residues in lower case

Substrates (1):
- KCNMA1 (potassium calcium-activated channel subfamily M alpha 1): S1084 QSSSKKSsSVHSIPS (in vitro, human kinase)
